Reaction: daidzein (MNXM1227) + H(+) (MNXM1) + O2 (MNXM735438) + NADPH (MNXM738702) = 2'-hydroxydaidzein (MNXM3151) + NADP(+) (MNXM5) + H2O (WATER)
Mass and charge balanced.
Compounds:
- daidzein (MNXM1227; chebi:77764), C15H9O4, charge -1, SMILES O=C1C(C2=CC=C(O)C=C2)=COC2=C1C=CC([O-])=C2
- H(+) (MNXM1; mnx:PROTON), H, charge 1, SMILES [H+]
- O2 (MNXM735438; chebi:15379), O2, charge 0, SMILES O=O
- NADPH (MNXM738702; chebi:57783), C21H26N7O17P3, charge -4, SMILES NC(=O)C1=CN([C@@H]2O[C@H](COP(=O)([O-])OP(=O)([O-])OC[C@H]3O[C@@H](N4C=NC5=C4N=CN=C5N)[C@H](OP(=O)([O-])[O-])[C@@H]3O)[C@@H](O)[C@H]2O)C=CC1
- 2'-hydroxydaidzein (MNXM3151; chebi:77800), C15H9O5, charge -1, SMILES O=C1C(C2=C(O)C=C(O)C=C2)=COC2=C1C=CC([O-])=C2
- NADP(+) (MNXM5; chebi:58349), C21H25N7O17P3, charge -3, SMILES NC(=O)C1=CC=C[N+]([C@@H]2O[C@H](COP(=O)([O-])OP(=O)([O-])OC[C@H]3O[C@@H](N4C=NC5=C4N=CN=C5N)[C@H](OP(=O)([O-])[O-])[C@@H]3O)[C@@H](O)[C@H]2O)=C1
- H2O (WATER; mnx:WATER), H2O, charge 0, SMILES [H]O[H]

The same reaction in each source database:
- ModelSEED: NADPH + O2 + H+ + Daidzein = H2O + NADP + 2'-Hydroxydaidzein

Names: formononetin,NADPH:oxygen oxidoreductase (2'-hydroxylating); R06606; RXN-4501.v; rxn1163_m
EC numbers: 1.14.13.89 (Transferred entry: 1.14.14.90)
Source identifiers: ModelSEED rxn04458, ModelSEED rxn28295, ModelSEED rxn33483
MetaNetX MNXR149646
